ADP-L-glycero-beta-D-manno-heptose biosynthesis in Pasteurella multocida (strain Pm70)

Class: Nucleotide-sugar biosynthesis

Sub-pathway: ADP-L-glycero-beta-D-manno-heptose from D-glycero-beta-D-manno-heptose 7-phosphate
Step 1 of 4: Bifunctional protein HldE, gene hldE (PM0884), UniProt Q9CME6, EC 2.7.1.167, 2.7.7.70
  D-glycero-beta-D-manno-heptose 7-phosphate + ATP = D-glycero-beta-D-manno-heptose 1,7-bisphosphate + ADP + H(+) [RHEA:27473]
  D-glycero-beta-D-manno-heptose 1-phosphate + ATP + H(+) = ADP-D-glycero-beta-D-manno-heptose + diphosphate [RHEA:27465]
  Function: Catalyzes the phosphorylation of D-glycero-D-manno-heptose 7-phosphate at the C-1 position to selectively form D-glycero-beta-D-manno-heptose-1,7-bisphosphate.
  Function: Catalyzes the ADP transfer from ATP to D-glycero-beta-D-manno-heptose 1-phosphate, yielding ADP-D-glycero-beta-D-manno-heptose.
  Evidence for the pathway: by sequence model
Step 2 of 4: D-glycero-beta-D-manno-heptose-1,7-bisphosphate 7-phosphatase, gene gmhB (PM1727), UniProt Q9CK98, EC 3.1.3.82
  D-glycero-beta-D-manno-heptose 1,7-bisphosphate + H2O = D-glycero-beta-D-manno-heptose 1-phosphate + phosphate [RHEA:28518]
  Cofactors: Mg(2+), Zn(2+)
  Location: Cytoplasm
  Function: Converts the D-glycero-beta-D-manno-heptose 1,7-bisphosphate intermediate into D-glycero-beta-D-manno-heptose 1-phosphate by removing the phosphate group at the C-7 position.
Step 3 of 4: Bifunctional protein HldE, gene hldE (PM0884), UniProt Q9CME6, EC 2.7.1.167, 2.7.7.70
  D-glycero-beta-D-manno-heptose 7-phosphate + ATP = D-glycero-beta-D-manno-heptose 1,7-bisphosphate + ADP + H(+) [RHEA:27473]
  D-glycero-beta-D-manno-heptose 1-phosphate + ATP + H(+) = ADP-D-glycero-beta-D-manno-heptose + diphosphate [RHEA:27465]
  Function: Catalyzes the phosphorylation of D-glycero-D-manno-heptose 7-phosphate at the C-1 position to selectively form D-glycero-beta-D-manno-heptose-1,7-bisphosphate.
  Function: Catalyzes the ADP transfer from ATP to D-glycero-beta-D-manno-heptose 1-phosphate, yielding ADP-D-glycero-beta-D-manno-heptose.
  Evidence for the pathway: by sequence model
Step 4 of 4: ADP-L-glycero-D-manno-heptose-6-epimerase, gene hldD (PM1342), UniProt Q9CL97, EC 5.1.3.20
  ADP-D-glycero-beta-D-manno-heptose = ADP-L-glycero-beta-D-manno-heptose [RHEA:17577]
  Cofactors: NADP(+)
  Function: Catalyzes the interconversion between ADP-D-glycero-beta-D-manno-heptose and ADP-L-glycero-beta-D-manno-heptose via an epimerization at carbon 6 of the heptose.
  Evidence for the pathway: by sequence model
